Mrs2 (MGI:MGI:2685748)
GO-CAM causal activity model. Organism: Mus musculus.

Other statements:
- Mrs2 (located in mitochondrion) [high throughput direct assay: PMID 18614015]